Organism: Homo sapiens

Regulation collected from pathway and interaction resources:
- AR (Androgen receptor) regulates transcription of [this gene product] [HTRIdb; PMID 20610535]
- Binding partners, no direction known: MAPT [DOMINO, SPIKE; PMID 16024016]

Target: PIN1P1
Identifier: O15428
Protein name: Putative PIN1-like protein